Reaction class: C1b-C1y:*-C1y:C5a+O1a-C1z+O1a; C5a-C1z:*-O2x:C1b+C1b+O5a-C1b+C1y+O1a
KEGG reaction class RC00438 (atom-type changes at the reaction centre, the different atoms and the matched atoms)

Substrate-product pairs
* Glycerone phosphate / 6-Deoxy-6-sulfo-D-fructose 1-phosphate
* Glycerone phosphate / L-Xylulose 1-phosphate
* Glycerone phosphate / D-Fructose 1,6-bisphosphate
* Glycerone phosphate / D-Fructose 1-phosphate
* Glycerone phosphate / beta-D-Fructose 1,6-bisphosphate
* Glycerone phosphate / D-Tagatose 1,6-bisphosphate

Reactions
* 6-Deoxy-6-sulfo-D-fructose 1-phosphate <=> Glycerone phosphate + (2S)-3-Sulfolactaldehyde (R10760)
* L-Xylulose 1-phosphate <=> Glycerone phosphate + Glycolaldehyde (R01785)
* D-Fructose 1,6-bisphosphate <=> Glycerone phosphate + D-Glyceraldehyde 3-phosphate (R01068)
* D-Fructose 1-phosphate <=> Glycerone phosphate + D-Glyceraldehyde (R02568)
* beta-D-Fructose 1,6-bisphosphate <=> Glycerone phosphate + D-Glyceraldehyde 3-phosphate (R01070)
* D-Tagatose 1,6-bisphosphate <=> Glycerone phosphate + D-Glyceraldehyde 3-phosphate (R01069)

Pathways
* Glycolysis / Gluconeogenesis (rn00010)
* Pentose and glucuronate interconversions (rn00040)
* Fructose and mannose metabolism (rn00051)
* Galactose metabolism (rn00052)
* Methane metabolism (rn00680)
* Carbon fixation by Calvin cycle (rn00710)
* Metabolic pathways (rn01100)
* Biosynthesis of secondary metabolites (rn01110)
* Microbial metabolism in diverse environments (rn01120)
* Carbon metabolism (rn01200)
* Biosynthesis of amino acids (rn01230)

Orthologs
* fructose 1,6-bisphosphate aldolase/phosphatase [EC:4.1.2.13 3.1.3.11] (K01622)
* fructose-bisphosphate aldolase, class I [EC:4.1.2.13] (K01623)
* fructose-bisphosphate aldolase, class II [EC:4.1.2.13] (K01624)
* rhamnulose-1-phosphate aldolase [EC:4.1.2.19] (K01629)
* tagatose 1,6-diphosphate aldolase [EC:4.1.2.40] (K01635)
* sulfofructosephosphate aldolase [EC:4.1.2.57] (K01671)
* tagatose 1,6-diphosphate aldolase GatY/KbaY [EC:4.1.2.40] (K08302)
* fructose-bisphosphate aldolase, class I [EC:4.1.2.13] (K11645)
* fructose-bisphosphate aldolase / 6-deoxy-5-ketofructose 1-phosphate synthase [EC:4.1.2.13 2.2.1.11] (K16305)
* fructose-bisphosphate aldolase / 2-amino-3,7-dideoxy-D-threo-hept-6-ulosonate synthase [EC:4.1.2.13 2.2.1.10] (K16306)
* D-tagatose-1,6-bisphosphate aldolase subunit GatZ/KbaZ (K16371)
